Organism: Homo sapiens

Regulation collected from pathway and interaction resources:
GSK3A (Glycogen synthase kinase-3 alpha) activates (majority of sources) or inhibits [this gene product] [SIGNOR; PMID 18042454]
GSK3B (Glycogen synthase kinase-3 beta) activates (majority of sources) or inhibits [this gene product] [SIGNOR; PMID 18042454]
HOXD12 (Homeobox protein Hox-D12) inhibits [this gene product] [SIGNOR; PMID 11036080]
PAX6 (Paired box protein Pax-6) activates [this gene product] [SPIKE; PMID 12128206]
PRRX1 (Paired mesoderm homeobox protein 1) inhibits [this gene product] [SIGNOR; PMID 11036080]
TEC (Tyrosine-protein kinase Tec) activates [this gene product] [RLIMS-P, SIGNOR; PMID 25993510]
PAX6 (Paired box protein Pax-6) induces transcription of [this gene product] [ExTRI, GEREDB, Pavlidis2021; PMID 11222774, 14521912, 19223471, 21998302]
[this gene product] ([this gene product]) induces transcription of [this gene product] [ExTRI, Pavlidis2021; PMID 11222774, 11842109, 21998302]
BATF (Basic leucine zipper transcriptional factor ATF-like) induces transcription of [this gene product] [Pavlidis2021; PMID 26278622]
FOS (Protein c-Fos) induces transcription of [this gene product] [DoRothEA-A, HTRI, HTRIdb, PAZAR, DoRothEA confidence A; PMID 21163924]
FOXP3 (Forkhead box protein P3) regulates transcription of [this gene product] [HTRIdb; PMID 20554955]
PPARG (Peroxisome proliferator-activated receptor gamma) represses transcription of [this gene product] [ExTRI, GEREDB, NTNU.Curated; PMID 14521912]
SATB1 (DNA-binding protein SATB1) induces transcription of [this gene product] [GEREDB, Pavlidis2021; PMID 17057718]
STAT3 (Signal transducer and activator of transcription 3) induces transcription of [this gene product] [ExTRI, NTNU.Curated; PMID 15728480]
STAT5A (Signal transducer and activator of transcription 5A) induces transcription of [this gene product] [ExTRI, Pavlidis2021; PMID 21876034]
STAT5B (Signal transducer and activator of transcription 5B) induces transcription of [this gene product] [Pavlidis2021; PMID 21876034]
TP53 (Cellular tumor antigen p53) induces transcription of [this gene product] [ExTRI, NTNU.Curated, PAZAR, DoRothEA confidence D; PMID 22827438]
Transcription factors without a cited paper, each regulates transcription of [this gene product]: GATA3 [KEGG, PAZAR, DoRothEA confidence A]
Phosphorylation at Tyr21 by TEC [RLIMS-P, SIGNOR; PMID 25993510]
Binding partners, no direction known: EP300 [HPRD, Lit-BM-17; PMID 11943779]; FOS [BioGRID, HPRD, Lit-BM-17; PMID 21163924, 8108109, 23661758]; [this gene product] [BioGRID, HINT, HPRD, IntAct, Lit-BM-17; PMID 12149651, 20102225, 12011435, 23661758]; NFATC1 [Cui2007, Wang]; SOX9 [HPRD, Lit-BM-17, SPIKE; PMID 12381733]

Intercellular roles and location: intracellular

Target: MAF
Identifier: O75444
Protein name: Transcription factor Maf